Ligand: Adenosine (made or released through SLC29A3+NT5E)
Organism: Homo sapiens

Receptors in cell-cell communication lists:
- ADORA1 (Adenosine receptor A1): listed by CellPhoneDB v5; Signaling by Adenosine; ligand-receptor
- ADORA2A (Adenosine receptor A2a): listed by CellPhoneDB v5; Signaling by Adenosine; ligand-receptor
- ADORA2B (Adenosine receptor A2b): listed by CellPhoneDB v5; Signaling by Adenosine; ligand-receptor
- ADORA3 (Adenosine receptor A3): listed by CellPhoneDB v5; Signaling by Adenosine; ligand-receptor